Riboflavin biosynthesis in Haemophilus influenzae (strain PittEE)

Class: Cofactor biosynthesis

Sub-pathway: 2-hydroxy-3-oxobutyl phosphate from D-ribulose 5-phosphate
Step 1 of 1: 3,4-dihydroxy-2-butanone 4-phosphate synthase, gene ribB (CGSHiEE_08270), UniProt A5UDW2, EC 4.1.99.12
  D-ribulose 5-phosphate = (2S)-2-hydroxy-3-oxobutyl phosphate + formate + H(+) [RHEA:18457]
  Cofactors: Mg(2+), Mn(2+)
  Function: Catalyzes the conversion of D-ribulose 5-phosphate to formate and 3,4-dihydroxy-2-butanone 4-phosphate.
  Evidence for the pathway: by sequence model

Sub-pathway: 5-amino-6-(D-ribitylamino)uracil from GTP
Step 1 of 4: GTP cyclohydrolase-2, gene ribA (CGSHiEE_02170), UniProt A5UAU5, EC 3.5.4.25
  GTP + 4 H2O = 2,5-diamino-6-hydroxy-4-(5-phosphoribosylamino)-pyrimidine + formate + 2 phosphate + 3 H(+) [RHEA:23704]
  Cofactors: Zn(2+)
  Function: Catalyzes the conversion of GTP to 2,5-diamino-6-ribosylamino-4(3H)-pyrimidinone 5'-phosphate (DARP), formate and pyrophosphate.
  Evidence for the pathway: by sequence model

Sub-pathway: riboflavin from 2-hydroxy-3-oxobutyl phosphate and 5-amino-6-(D-ribitylamino)uracil
Step 1 of 2: 6,7-dimethyl-8-ribityllumazine synthase, gene ribH (CGSHiEE_05160), UniProt A5UCB8, EC 2.5.1.78
  (2S)-2-hydroxy-3-oxobutyl phosphate + 5-amino-6-(D-ribitylamino)uracil = 6,7-dimethyl-8-(1-D-ribityl)lumazine + phosphate + 2 H2O + H(+) [RHEA:26152]
  Function: Catalyzes the formation of 6,7-dimethyl-8-ribityllumazine by condensation of 5-amino-6-(D-ribitylamino)uracil with 3,4-dihydroxy-2-butanone 4-phosphate. This is the penultimate step in the biosynthesis of riboflavin.
  Evidence for the pathway: by sequence model
